REF2 (SGD:S000002603)
Organism: Saccharomyces cerevisiae S288C
Type: Gene Ontology causal activity model

Annotated activities:
- REF2 has RNA binding [PMID 7862160]
- REF2 has chromatin binding [PMID 12819204]
- REF2 acts in positive regulation of mitotic actomyosin contractile ring assembly [PMID 26771880]
- REF2 acts in sno(s)RNA 3'-end processing [PMID 12773397]
- REF2 acts in regulation of protein localization to cell division site involved in cytokinesis (input BNI1) [PMID 26771880]
- REF2 acts in regulation of protein localization to cell division site involved in cytokinesis (input BNR1) [PMID 26771880]
- REF2 acts in mRNA 3'-end processing [PMID 7862160]
- REF2 acts in termination of RNA polymerase II transcription, poly(A)-coupled [PMID 12819204]
Other statements:
- REF2 (located in cytosol) [PMID 22932476]
- REF2 (located in nucleus) [PMID 14562095]
- REF2 (part of mRNA cleavage and polyadenylation specificity factor complex) [PMID 12819204]